Heme O biosynthesis in Staphylococcus aureus (strain Mu3 / ATCC 700698)

Class: Porphyrin-containing compound metabolism

Sub-pathway: heme O from protoheme
Step 1 of 1: Protoheme IX farnesyltransferase, gene ctaB (SAHV_1108), UniProt A7X128, EC 2.5.1.141
  heme b + (2E,6E)-farnesyl diphosphate + H2O = Fe(II)-heme o + diphosphate [RHEA:28070]
  Location: Cell membrane; Multi-pass membrane protein
  Evidence for the pathway: by sequence model
